3-oxo-4,17-pregnadiene-20-carboxyl-CoA hydratase beta subunit
KEGG ortholog K25622
Symbol: chsH1
EC: 4.2.1.-

Reactions catalysed
* 3-Oxo-4,17-pregnadiene-20-carboxyl-CoA + H2O <=> 17-Hydroxy-3-oxo-4-pregnene-20-carboxyl-CoA (R13473)

Pathways
* Steroid degradation (map00984)
* Microbial metabolism in diverse environments (map01120)

Genes in model organisms
* Mycobacterium tuberculosis H37Rv: Rv3541c

References
* Thomas ST et al. Pathway profiling in Mycobacterium tuberculosis: elucidation of cholesterol-derived catabolite and enzymes that catalyze its metabolism. J Biol Chem 286:43668-78 (2011) PMID:22045806
* Yang M et al. A distinct MaoC-like enoyl-CoA hydratase architecture mediates cholesterol catabolism in Mycobacterium tuberculosis. ACS Chem Biol 9:2632-45 (2014) PMID:25203216
